MNXR107753: glutathione:insulin oxidoreductase

Reaction: Reduced insulin + glutathione disulfide = 2 glutathione + insulin (human)
Not balanced or not checked.
Compounds:
- Reduced insulin (MNXM12869; keggC:C02288)
- glutathione disulfide (MNXM1371191; chebi:58297), C20H30N6O12S2, charge -2, SMILES [NH3+][C@@H](CCC(=O)N[C@@H](CSSC[C@H](NC(=O)CC[C@H]([NH3+])C(=O)[O-])C(=O)NCC(=O)[O-])C(=O)NCC(=O)[O-])C(=O)[O-]
- glutathione (MNXM490899; chebi:57925), C10H16N3O6S, charge -1, SMILES [NH3+][C@@H](CCC(=O)N[C@@H](CS)C(=O)NCC(=O)[O-])C(=O)[O-]
- insulin (human) (MNXM6293; chebi:5931), C257H383N65O77S6, charge 0, SMILES CC[C@H](C)[C@H](NC(=O)CN)C(=O)N[C@H](C(=O)N[C@@H](CCC(=O)O)C(=O)N[C@@H](CCC(N)=O)C(=O)N[C@H]1CSSC[C@@H]2NC(=O)[C@H]([C@@H](C)CC)NC(=O)[C@H](CO)NC(=O)[C@H]([C@@H](C)O)NC(=O)[C@H](CSSCC(NC(=O)[C@H](CC(C)C)NC(=O)[C@H](CC3=CNC=N3)NC(=O)[C@H](CCC(N)=O)NC(=O)[C@H](CC(N)=O)NC(=O)[C@@H](NC(=O)[C@@H](N)CC3=CC=CC=C3)C(C)C)C(=O)NCC(=O)NC(CO)C(=O)NC(CC3=CNC=N3)C(=O)NC(CC(C)C)C(=O)NC(C(C)C)C(=O)NC(CCC(=O)O)C(=O)NC(C)C(=O)NC(CC(C)C)C(=O)NC(CC3=CC=C(O)C=C3)C(=O)NC(CC(C)C)C(=O)NC(C(C)C)C(=O)NC(C(=O)NCC(=O)N[C@@H](CCC(=O)O)C(=O)N[C@@H](CCCNC(=N)N)C(=O)NCC(=O)N[C@@H](CC3=CC=CC=C3)C(=O)N[C@@H](CC3=CC=CC=C3)C(=O)N[C@@H](CC3=CC=C(O)C=C3)C(=O)N[C@H](C(=O)N3CCC[C@H]3C(=O)N[C@@H](CCCCN)C(=O)N[C@H](C(=O)O)[C@@H](C)O)[C@@H](C)O)CSSCC(C(=O)N[C@@H](CC(N)=O)C(=O)O)NC(=O)C(CC3=CC=C(O)C=C3)NC(=O)C(CC(N)=O)NC(=O)C(CCC(=O)O)NC(=O)C(CC(C)C)NC(=O)C(CCC(N)=O)NC(=O)C(CC3=CC=C(O)C=C3)NC(=O)C(CC(C)C)NC(=O)C(CO)NC2=O)NC1=O)C(C)C
EC numbers: 1.8.4.2 (protein-disulfide reductase (glutathione))

The same reaction in each source database:
- KEGG R02824 (glutathione:insulin oxidoreductase): Insulin + 2 Glutathione <=> Reduced insulin + Glutathione disulfide
- ModelSEED rxn11967 (glutathione:insulin oxidoreductase; R02824): 2 GSH + Insulin = Oxidized glutathione + Reduced insulin
